Aspartate carbamoyltransferase (gene PYRB, UniProt A7I1Y4, HMDBP12446); also called Aspartate transcarbamylase, ATCase

Organism: Campylobacter hominis ATCC BAA-381
EC: 2.1.3.2
Domains: OTCace (PF00185), OTCace_N (PF02729)

Associated metabolites
Carbamoyl

Pathways
Alanine, aspartate and glutamate metabolism (map00250); Biosynthesis of cofactors (map01240); Pyrimidine metabolism (map00240); UMP biosynthesis via de novo pathway

Gene Ontology
Biological process: cellular amino acid metabolic process; 'de novo' pyrimidine nucleobase biosynthetic process; 'de novo' UMP biosynthetic process
Molecular function: amino acid binding; aspartate carbamoyltransferase activity